EC 1.1.99.36, NDMA-dependent alcohol dehydrogenase (SABIO-RK enzyme)
Other names: ethanol:N,N-dimethyl-4-nitrosoaniline oxidoreductase; nicotinoprotein alcohol dehydrogenase; np-ADH
Class: Oxidoreductases > Acting on the CH-OH group of donors > With other acceptors

Reactions measured:
- Ethanol + N,N-Dimethyl-4-nitrosoaniline <-> Acetaldehyde + 4-(Hydroxylamino)-N,N-dimethylaniline
- 1-Propanol + N,N-Dimethyl-4-nitrosoaniline <-> Propanal + 4-(Hydroxylamino)-N,N-dimethylaniline
- 1-Butanol + N,N-Dimethyl-4-nitrosoaniline <-> Benzaldehyde + 4-(Hydroxylamino)-N,N-dimethylaniline
- 1-Pentanol + N,N-Dimethyl-4-nitrosoaniline <-> 1-Pentanal + 4-(Hydroxylamino)-N,N-dimethylaniline
- 1-Hexanol + N,N-Dimethyl-4-nitrosoaniline <-> Hexanal + 4-(Hydroxylamino)-N,N-dimethylaniline
- Heptanol + N,N-Dimethyl-4-nitrosoaniline <-> Heptanal + 4-(Hydroxylamino)-N,N-dimethylaniline
- 1-Octanol + N,N-Dimethyl-4-nitrosoaniline <-> 1-Octanal + 4-(Hydroxylamino)-N,N-dimethylaniline
- 2-Propen-1-ol + N,N-Dimethyl-4-nitrosoaniline <-> Acrolein + 4-(Hydroxylamino)-N,N-dimethylaniline
- Isobutanol + N,N-Dimethyl-4-nitrosoaniline <-> 4-(Hydroxylamino)-N,N-dimethylaniline + Isobutanal
- 3-Methylbutanol + N,N-Dimethyl-4-nitrosoaniline <-> 3-Methylbutanal + 4-(Hydroxylamino)-N,N-dimethylaniline
- N,N-Dimethyl-4-nitrosoaniline + Citronellol <-> 4-(Hydroxylamino)-N,N-dimethylaniline + Citronellal
- Benzyl alcohol + N,N-Dimethyl-4-nitrosoaniline <-> Benzaldehyde + 4-(Hydroxylamino)-N,N-dimethylaniline
- p-Hydroxybenzyl alcohol + N,N-Dimethyl-4-nitrosoaniline <-> 4-Hydroxybenzaldehyde + 4-(Hydroxylamino)-N,N-dimethylaniline
- 4-Hydroxy-3-methoxy-benzenemethanol + N,N-Dimethyl-4-nitrosoaniline <-> 4-Hydroxy-3-methoxy-benzaldehyde + 4-(Hydroxylamino)-N,N-dimethylaniline
- Veratryl alcohol + N,N-Dimethyl-4-nitrosoaniline <-> Veratraldehyde + 4-(Hydroxylamino)-N,N-dimethylaniline
- Phenylethyl alcohol + N,N-Dimethyl-4-nitrosoaniline <-> Phenylacetaldehyde + 4-(Hydroxylamino)-N,N-dimethylaniline
- N,N-Dimethyl-4-nitrosoaniline + 2-Phenylpropanol <-> 2-Phenylpropionaldehyde + 4-(Hydroxylamino)-N,N-dimethylaniline
- 3-Phenyl-1-propanol + N,N-Dimethyl-4-nitrosoaniline <-> 4-(Hydroxylamino)-N,N-dimethylaniline + 3-Phenylpropionaldehyde
- N,N-Dimethyl-4-nitrosoaniline + 3-(4-Hydroxyphenyl)-1-propanol <-> 4-(Hydroxylamino)-N,N-dimethylaniline + 3-(4-Hydroxyphenyl)propanal
- Cinnamyl alcohol + N,N-Dimethyl-4-nitrosoaniline <-> Cinnamaldehyde + 4-(Hydroxylamino)-N,N-dimethylaniline
- Coniferyl alcohol + N,N-Dimethyl-4-nitrosoaniline <-> Coniferaldehyde + 4-(Hydroxylamino)-N,N-dimethylaniline
- N,N-Dimethyl-4-nitrosoaniline + 2-Phenylbutan-1-ol <-> 4-(Hydroxylamino)-N,N-dimethylaniline + 2-Phenylbutyraldehyde
- N,N-Dimethyl-4-nitrosoaniline + 4-(4-Methoxyphenyl)butan-1-ol <-> 4-(Hydroxylamino)-N,N-dimethylaniline + 4-(4-Methoxyphenyl)butanal
- 2-Propanol + N,N-Dimethyl-4-nitrosoaniline <-> Acetone + 4-(Hydroxylamino)-N,N-dimethylaniline
- 2-Butanol + N,N-Dimethyl-4-nitrosoaniline <-> 2-Butanone + 4-(Hydroxylamino)-N,N-dimethylaniline
- 2-Pentanol + N,N-Dimethyl-4-nitrosoaniline <-> 2-Pentanone + 4-(Hydroxylamino)-N,N-dimethylaniline
- 2-Hexanol + N,N-Dimethyl-4-nitrosoaniline <-> 2-Hexanone + 4-(Hydroxylamino)-N,N-dimethylaniline
- Heptan-2-ol + N,N-Dimethyl-4-nitrosoaniline <-> Heptan-2-one + 4-(Hydroxylamino)-N,N-dimethylaniline
- N,N-Dimethyl-4-nitrosoaniline + Octan-2-ol <-> Octan-2-one + 4-(Hydroxylamino)-N,N-dimethylaniline
- N,N-Dimethyl-4-nitrosoaniline + 3-Methylheptan-4-ol <-> 4-(Hydroxylamino)-N,N-dimethylaniline + 3-Methylheptan-4-one
- N,N-Dimethyl-4-nitrosoaniline + 4-Methylheptan-3-ol <-> 4-(Hydroxylamino)-N,N-dimethylaniline + 4-Methylheptan-3-one
- 1-Phenylethanol + N,N-Dimethyl-4-nitrosoaniline <-> Acetophenone + 4-(Hydroxylamino)-N,N-dimethylaniline
- N,N-Dimethyl-4-nitrosoaniline + 1-Phenylpropan-1-ol <-> 4-(Hydroxylamino)-N,N-dimethylaniline + 1-Phenylpropan-1-one
- N,N-Dimethyl-4-nitrosoaniline + 1-Phenylpropan-2-ol <-> 4-(Hydroxylamino)-N,N-dimethylaniline + 1-Phenylpropan-2-one
- N,N-Dimethyl-4-nitrosoaniline + 1-Phenylbutan-2-ol <-> 4-(Hydroxylamino)-N,N-dimethylaniline + 1-Phenylbutan-2-one
- Cyclohexanol + N,N-Dimethyl-4-nitrosoaniline <-> Cyclohexanone + 4-(Hydroxylamino)-N,N-dimethylaniline
- 1,2-Propanediol + N,N-Dimethyl-4-nitrosoaniline <-> Methylglyoxal + 4-(Hydroxylamino)-N,N-dimethylaniline
- 1,3-Propanediol + N,N-Dimethyl-4-nitrosoaniline <-> 3-Hydroxypropanal + 4-(Hydroxylamino)-N,N-dimethylaniline
- N,N-Dimethyl-4-nitrosoaniline + 3-Butene-1,2-diol <-> Unknown + 4-(Hydroxylamino)-N,N-dimethylaniline
- N,N-Dimethyl-4-nitrosoaniline + 1,2-Pentanediol <-> Unknown + 4-(Hydroxylamino)-N,N-dimethylaniline
- N,N-Dimethyl-4-nitrosoaniline + 1-Phenylethane-1,2-diol <-> Unknown + 4-(Hydroxylamino)-N,N-dimethylaniline
- Formaldehyde + N,N-Dimethyl-4-nitrosoaniline <-> Methanol + 4-(Hydroxylamino)-N,N-dimethylaniline
- Acetaldehyde + Veratryl alcohol <-> Ethanol + Veratraldehyde
- Benzaldehyde + Veratryl alcohol <-> Benzyl alcohol + Veratraldehyde
- Veratryl alcohol + 2-Phenylpropionaldehyde <-> Veratraldehyde + 2-Phenylpropanol
- Veratryl alcohol + 3-Phenylpropionaldehyde <-> Veratraldehyde + 3-Phenyl-1-propanol
- Veratryl alcohol + 3-Phenylbutanal <-> Veratraldehyde + 3-Phenylbutan-1-ol
- Veratryl alcohol + Glyoxal <-> Glycolaldehyde + Veratraldehyde
- Methylglyoxal + Veratryl alcohol <-> Hydroxyacetone + Veratraldehyde
- Veratryl alcohol + Phenylglyoxal <-> Veratraldehyde + 2-Hydroxyacetophenone
- Hydroxyacetone + Veratryl alcohol <-> 1,2-Propanediol + Veratraldehyde
- Cyclohexanone + Veratryl alcohol <-> Cyclohexanol + Veratraldehyde